Organism: Chromohalobacter israelensis (strain ATCC BAA-138 / DSM 3043 / CIP 106854 / NCIMB 13768 / 1H11) (Chromohalobacter salexigens)

Sub-pathway: N-acetyl-alpha-D-glucosamine 1-phosphate from alpha-D-glucosamine 6-phosphate (route II)
Step 2 of 2: Bifunctional protein GlmU, gene glmU (Csal_3282), UniProt Q1QSD2, EC 2.7.7.23, 2.3.1.157
  alpha-D-glucosamine 1-phosphate + acetyl-CoA = N-acetyl-alpha-D-glucosamine 1-phosphate + CoA + H(+) [RHEA:13725]
  N-acetyl-alpha-D-glucosamine 1-phosphate + UTP + H(+) = UDP-N-acetyl-alpha-D-glucosamine + diphosphate [RHEA:13509]
  Cofactors: Mg(2+)
  Location: Cytoplasm
  Function: Catalyzes the last two sequential reactions in the de novo biosynthetic pathway for UDP-N-acetylglucosamine (UDP-GlcNAc). The C-terminal domain catalyzes the transfer of acetyl group from acetyl coenzyme A to glucosamine-1-phosphate (GlcN-1-P) to produce N-acetylglucosamine-1-phosphate (GlcNAc-1-P), which is converted into UDP-GlcNAc by the transfer of uridine 5-monophosphate (from uridine 5-triphosphate), a reaction catalyzed by the N-terminal domain.
  Evidence for the pathway: by sequence model

Sub-pathway: UDP-N-acetyl-alpha-D-glucosamine from N-acetyl-alpha-D-glucosamine 1-phosphate
Step 1 of 1: Bifunctional protein GlmU, gene glmU (Csal_3282), UniProt Q1QSD2, EC 2.7.7.23, 2.3.1.157
  alpha-D-glucosamine 1-phosphate + acetyl-CoA = N-acetyl-alpha-D-glucosamine 1-phosphate + CoA + H(+) [RHEA:13725]
  N-acetyl-alpha-D-glucosamine 1-phosphate + UTP + H(+) = UDP-N-acetyl-alpha-D-glucosamine + diphosphate [RHEA:13509]
  Cofactors: Mg(2+)
  Location: Cytoplasm
  Function: Catalyzes the last two sequential reactions in the de novo biosynthetic pathway for UDP-N-acetylglucosamine (UDP-GlcNAc). The C-terminal domain catalyzes the transfer of acetyl group from acetyl coenzyme A to glucosamine-1-phosphate (GlcN-1-P) to produce N-acetylglucosamine-1-phosphate (GlcNAc-1-P), which is converted into UDP-GlcNAc by the transfer of uridine 5-monophosphate (from uridine 5-triphosphate), a reaction catalyzed by the N-terminal domain.
  Evidence for the pathway: by sequence model

Pathway: UDP-N-acetyl-alpha-D-glucosamine biosynthesis (nucleotide-sugar biosynthesis) in Chromohalobacter israelensis (strain ATCC BAA-138 / DSM 3043 / CIP 106854 / NCIMB 13768 / 1H11) (Chromohalobacter salexigens).
